EC 3.1.26.3: ribonuclease III (BRENDA) (part 2 of 7)
Reaction: Endonucleolytic cleavage to 5'-phosphomonoester

De Gregorio, E.; Abrescia, C.; Carlomagno, M.S.; Di Nocera, P.P. Ribonuclease III-mediated processing of specific Neisseria meningitidis mRNAs (2003), Biochem. J., 374, 799-805.
Organisms: Neisseria meningitidis
Protein: gne rnc
Substrates and products: mRNA + H2O -> mature mRNA (specific processing of several hairpin nemis+, i.e. Neisseria miniature insertion sequences, mini transcripts, enzyme/substrate interaction, substrate specificity, overview)
Names used: RNase III

Sun, W.; Jun, E.; Nicholson, A.W. Intrinsic double-stranded-RNA processing activity of Escherichia coli ribonuclease III lacking the dsRNA-binding domain (2001), Biochemistry, 40, 14976-14984.
Organisms: Escherichia coli
Reaction and mechanism: Endonucleolytic cleavage to a 5'-phosphomonoester (Glu117 is essential for phosphodiester hydrolysis but not for substrate binding, the dsRNA-binding domain is important for substrate binding but not for catalytic activity, while the catalytic domain is important for catalytic activity but not for substrate binding)
Natural substrates and products: dsRNA + H2O -> mature RNA (enzyme plays a key role in diverse maturation and degradation processes)
Substrates and products: dsRNA + H2O -> mature RNA (double-strand RNA-specific, the dsRNA-binding domain is important for substrate binding but not for catalytic activity, while the catalytic domain is important for catalytic activity but not for substrate binding); no activity with (rA)25, (rU)25, (rC)25, dsDNA, ssDNA and an RNA-DNA hybrid; R1.1 RNA + H2O -> 2 fragments of R1.1 RNA (substrate is enzymatically synthesized based on the R1.1 processing signal, which is encoded in the phage T7 genetic early region between genes 1.0 and 1.1, 1 cleavage site)
Metals and ions: Mg2+ (dependent on, optimal at 25 mM); Mn2+ (can substitute for Mg2+ in vitro, at 5 mM)
Inhibitors (-): Ethidium bromide (inhibition of wild-type and deletion mutant, intercalative mode of inhibition, competitive, 50% inhibition at 0.01 mM); Mn2+ (inhibition of wild-type and deletion mutant at high concentration due to metal ion occupancy at an inhibitory site of the enzyme, the deletion mutant is less sensitive than the wild-type enzyme); enzyme is inhibited by Watson-Crick bp antideterminants, overview
KM: 0.00011 mM for R1.1 RNA (recombinant wild-type enzyme, 37°C, in presence of 1 mM Mn2+); 0.00027 mM for R1.1 RNA (recombinant enzyme mutant RNase III[DELTAdsRBD], 37°C, in presence of 5 mM Mn2+); 0.00034 mM for R1.1 RNA (recombinant wild-type enzyme, 37°C, in presence of 5 mM Mg2+); 0.003 mM for R1.1 RNA (recombinant enzyme mutant RNase III[DELTAdsRBD], 37°C, in presence of 25 mM Mg2+)
kcat: 0.023 s-1 for R1.1 RNA (recombinant wild-type enzyme, 37°C, in presence of 1 mM Mn2+); 0.048 s-1 for R1.1 RNA (recombinant enzyme mutant RNase III[DELTAdsRBD], 37°C, in presence of 5 mM Mn2+); 0.052 s-1 for R1.1 RNA (recombinant enzyme mutant RNase III[DELTAdsRBD], 37°C, in presence of 25 mM Mg2+); 0.063 s-1 for R1.1 RNA (recombinant wild-type enzyme, 37°C, in presence of 5 mM Mg2+)
Variants: construction of a mutant enzyme RNase III[DELTAdsRBD] lacking the dsRNA binding domain, the mutant is still catalytically active at low salt concentrations in presence of either 25 mM Mg2+ or 5 mM Mn2+ with slightly reduced catalytic efficiency, but unaltered substrate specificity
Subunits: the enzyme contains a conserved dsRNA-binding and a conserved catalytic domain
Temperature optimum: 37 °C (assay at)
Cloning: gene rnc, expression of wild-type and mutant enzymes in strain BL21(DE3) as His-tagged enzymes
Names used: enzyme belongs to the ribonuclease III superfamily; RNase III

Calin-Jageman, I.; Nicholson, A.W. Mutational analysis of an RNA internal loop as a reactivity epitope for Escherichia coli ribonuclease III substrates (2003), Biochemistry, 42, 5025-5034.
Organisms: Escherichia coli
Natural substrates and products: dsRNA + H2O -> mature RNA (obligatory step in the maturation and decay of diverse RNAs)
Substrates and products: dsRNA + H2O -> mature RNA; substrate specificity with diverse RNA mutant substrate variants, the RNA internal loop, in which is located the required single scissile phosphodiester, is the reactivity epitope the substrates, overview; R1.1 RNA + H2O -> fragments of R1.1 RNA (based on the R1.1 processing signal, which is encoded in the phage T7 genetic early region between genes 1.0 and 1.1, several derivatives containing an internal loop; product: product determination)
Metals and ions: Mg2+
KM: kinetics
pH optimum: 8 (assay at)
Names used: the enzyme belongs to the RNase III superfamily; RNase III

Chanfreau, G. Conservation of RNase III processing pathways and specificity in hemiascomycetes (2003), Eukaryot. Cell, 2, 901-909.
Organisms: Candida tropicalis, Debaryomyces hansenii, Kazachstania exigua, Kazachstania servazzii, Kluyveromyces lactis, Kluyveromyces marxianus, Lachancea kluyveri, Lachancea thermotolerans, Millerozyma farinosa, Ogataea angusta, Saccharomyces bayanus, Saccharomyces cerevisiae, Yarrowia lipolytica, Zygosaccharomyces rouxii
Natural substrates and products: enzyme is required for maturation of pre-rRNAs [Saccharomyces cerevisiae, Yarrowia lipolytica, Ogataea angusta, Candida tropicalis, Kluyveromyces marxianus, Debaryomyces hansenii, Kluyveromyces lactis, Millerozyma farinosa, Saccharomyces bayanus, Zygosaccharomyces rouxii, Lachancea thermotolerans, Lachancea kluyveri, Kazachstania exigua, Kazachstania servazzii]; pre-rRNA + H2O -> mature rRNA [Saccharomyces cerevisiae, Yarrowia lipolytica, Ogataea angusta, Candida tropicalis, Kluyveromyces marxianus, Debaryomyces hansenii, Kluyveromyces lactis, Millerozyma farinosa, Saccharomyces bayanus, Zygosaccharomyces rouxii, Lachancea thermotolerans, Lachancea kluyveri, Kazachstania exigua, Kazachstania servazzii]; pre-snoRNA + H2O -> mature snoRNA (i.e. small nucleolar RNA) [Saccharomyces cerevisiae, Yarrowia lipolytica, Ogataea angusta, Candida tropicalis, Kluyveromyces marxianus, Debaryomyces hansenii, Kluyveromyces lactis, Millerozyma farinosa, Saccharomyces bayanus, Zygosaccharomyces rouxii, Lachancea thermotolerans, Lachancea kluyveri, Kazachstania exigua, Kazachstania servazzii]; pre-snRNA + H2O -> mature snRNA (i.e. small nuclear RNA) [Saccharomyces cerevisiae, Yarrowia lipolytica, Ogataea angusta, Candida tropicalis, Kluyveromyces marxianus, Debaryomyces hansenii, Kluyveromyces lactis, Millerozyma farinosa, Saccharomyces bayanus, Zygosaccharomyces rouxii, Lachancea thermotolerans, Lachancea kluyveri, Kazachstania exigua, Kazachstania servazzii]
Substrates and products: 35S pre-rRNA + H2O -> mature 35S rRNA (double-stranded RNA regions in the 3'external transcribed spacer capped by terminal AGNN tetraloops determine the cleavage specificity) [Saccharomyces cerevisiae]; determination and analysis of processing signals within the secondary structure of pre-RNA substrates, comparison with the sequences and structure of RNA from other hemiascomycetes species, overview [Saccharomyces cerevisiae, Ogataea angusta, Candida tropicalis, Kluyveromyces marxianus, Debaryomyces hansenii, Kluyveromyces lactis, Millerozyma farinosa, Saccharomyces bayanus, Zygosaccharomyces rouxii, Lachancea thermotolerans, Lachancea kluyveri, Kazachstania exigua, Kazachstania servazzii]; determination and analysis of processing signals within the secondary structure of pre-RNA substrates, comparison with the sequences and structure of RNA from other species, overview [Yarrowia lipolytica]; pre-rRNA + H2O -> mature rRNA (double-stranded RNA regions in the 3'external transcribed spacer capped by terminal AGNN tetraloops determine the cleavage specificity) [Saccharomyces cerevisiae, Yarrowia lipolytica, Ogataea angusta, Candida tropicalis, Kluyveromyces marxianus, Debaryomyces hansenii, Kluyveromyces lactis, Millerozyma farinosa, Saccharomyces bayanus, Zygosaccharomyces rouxii, Lachancea thermotolerans, Lachancea kluyveri, Kazachstania exigua, Kazachstania servazzii]; pre-snoRNA + H2O -> mature snoRNA (i.e. small nucleolar RNA, double-stranded RNA regions in intergenic spacers of polycistronic snoRNA transcription units capped by terminal AGNN tetraloops determine the cleavage specificity) [Saccharomyces cerevisiae, Yarrowia lipolytica, Ogataea angusta, Candida tropicalis, Kluyveromyces marxianus, Debaryomyces hansenii, Kluyveromyces lactis, Millerozyma farinosa, Saccharomyces bayanus, Zygosaccharomyces rouxii, Lachancea thermotolerans, Lachancea kluyveri, Kazachstania exigua, Kazachstania servazzii]; pre-snRNA + H2O -> mature snRNA (i.e. small nuclear RNA, double-stranded RNA regions in the 5'- or 3'-end flanking sequences capped by terminal AGNN tetraloops determine the cleavage specificity) [Saccharomyces cerevisiae, Yarrowia lipolytica, Ogataea angusta, Candida tropicalis, Kluyveromyces marxianus, Debaryomyces hansenii, Kluyveromyces lactis, Millerozyma farinosa, Saccharomyces bayanus, Zygosaccharomyces rouxii, Lachancea thermotolerans, Lachancea kluyveri, Kazachstania exigua, Kazachstania servazzii]
Names used: RNase III [Saccharomyces cerevisiae, Yarrowia lipolytica, Ogataea angusta, Candida tropicalis, Kluyveromyces marxianus, Debaryomyces hansenii, Kluyveromyces lactis, Millerozyma farinosa, Saccharomyces bayanus, Zygosaccharomyces rouxii, Lachancea thermotolerans, Lachancea kluyveri, Kazachstania exigua, Kazachstania servazzii]; RNase III endonuclease [Saccharomyces cerevisiae]; Rnt1p [Saccharomyces cerevisiae]

Conrad, C.; Evguenieva-Hackenberg, E.; Klug, G. Both N-terminal catalytic and C-terminal RNA binding domain contribute to substrate specificity and cleavage site selection of RNase III (2001), FEBS Lett., 509, 53-58.
Organisms: Escherichia coli, Rhodobacter capsulatus
Protein: gene rnc, strain JM109, recombinant hybrid enzymes consisiting of the N-terminal nuclease domain of Rhodobacter capsulatus and the C-terminal dsRNA-binding domain of Escherichia coli, and vice versa [Escherichia coli]; gene rnc, strain 37b4, recombinant hybrid enzymes consisiting of the N-terminal nuclease domain of Rhodobacter capsulatus and the C-terminal dsRNA-binding domain of Escherichia coli, and vice versa [Rhodobacter capsulatus]
Natural substrates and products: ds-rRNA + H2O -> mature ds-rRNA [Escherichia coli, Rhodobacter capsulatus]
Substrates and products: ds-rRNA + H2O -> mature ds-rRNA (double-strand RNA specific endonuclease) [Escherichia coli]; dsRNA + H2O -> mature RNA (double-strand RNA specific endonuclease) [Rhodobacter capsulatus]; substrate specificity of the recombinant hybrid enzyme mutants, substrate specificity is determined by the catalytic N-terminus of the enzyme [Escherichia coli, Rhodobacter capsulatus]; R1.1 RNA + H2O -> fragments of R1.1 RNA (based on the R1.1 processing signal, which is encoded in the phage T7 genetic early region between genes 1.0 and 1.1, recombinant substrate from in vitro transcription, determination of cleaving positions for the recombinant hybrid enzyme mutants) [Escherichia coli, Rhodobacter capsulatus]
Metals and ions: KCl [Escherichia coli, Rhodobacter capsulatus]; Mg2+ (activity with recombinant hybrid enzyme mutants, overview) [Escherichia coli, Rhodobacter capsulatus]; Mn2+ (activity with recombinant hybrid enzyme mutants, overview) [Escherichia coli, Rhodobacter capsulatus]; metal ion specificity of the enzyme is determined by the N-terminus [Escherichia coli, Rhodobacter capsulatus]
Variants: construction of hybrid proteins consisiting of the N-terminal nuclease domain of Rhodobacter capsulatus and the C-terminal dsRNA-binding domain of Escherichia coli and vice versa, extension of the spacer region between the N-terminal and C-terminal domains does not alter the cleavage specificity [Escherichia coli]; construction of hybrid proteins consisting of the N-terminal nuclease domain of Rhodobacter capsulatus and the C-terminal dsRNA-binding domain of Escherichia coli and vice versa [Rhodobacter capsulatus]
Cloning: overexpression of mutant hybrid proteins in Escherichia coli strain HMS174 [Escherichia coli, Rhodobacter capsulatus]
Purification: recombinant hybrid proteins to homogeneity [Escherichia coli, Rhodobacter capsulatus]
Names used: RNase III [Escherichia coli, Rhodobacter capsulatus]

Conrad, C.; Schmitt, J.G.; Evguenieva-Hackenberg, E.; Klug, G. One functional subunit is sufficient for catalytic activity and substrate specificity of Escherichia coli endoribonuclease III artificial heterodimers (2002), FEBS Lett., 518, 93-96.
Organisms: Escherichia coli
Substrates and products: dsRNA + H2O -> mature RNA (one functional monomer is sufficient for cleavage activity of the dimer)
Metals and ions: Mg2+
Inhibitors (-): KCl (enzyme is sensitive to high salt conditions, above 50 mM, the mutant homodimer and the heterodimer are more sensitive than the wild-type)
Variants: E117Q (mutant enzyme can still bind to the substrate RNA in presence of Mg2+ but cannot cleave it); construction of a heterodimer comprising one functional wild-type subunit and one inactive E117Q mutant subunit, which carries the E117Q mutation allowing the mutant subunit to bind but not cleave the substrate, the functional subunit is sufficient for catalytic activity of the heterodimer
Subunits: dimer (2 * 25600, wild-type enzyme, SDS-PAGE)
Molecular weight: 25600 Da (2 * 25600, wild-type enzyme, SDS-PAGE); 54000 Da (recombinant His-tagged mutant homodimer, gel filtration); 78000 Da (recombinant His-tagged and GST-tagged wild-type/mutant heterodimer, gel filtration); 103000 Da (recombinant GST-tagged wild-type homodimer, gel filtration)
pH optimum: 7.5 (assay at)
Temperature optimum: 37 °C (assay at)
Cloning: expression of a His-tagged E117Q mutant homodimer, a GST-tagged wild-type homodimer, and a His-tagged and GST-tagged wild-type/mutant heterodimer in strain BL21
Purification: recombinant tagged heterodimer and homodimers from strain BL21 to homogeneity
Names used: endoribonuclease III; RNase III

Lamontagne, B.; Ghazal, G.; Lebars, I.; Yoshizawa, S.; Fourmy, D.; Abou Elela, S. Sequence dependence of substrate recognition and cleavage by yeast RNase III (2003), J. Mol. Biol., 327, 985-1000.
Organisms: Saccharomyces cerevisiae
Natural substrates and products: enzyme is involved in RNA processing and RNA interference, i.e. RNAi, regulation by a combination of primary and tertiary structural elements allowing a substrate-specific binding and cleavage efficiency
Substrates and products: dsRNA + H2O -> mature RNA (diverse model RNA substreates, enzyme cleaves specifically RNA stems capped with the conserved AGNN tetraloop, the dsRNA sequence adjacent to the tetraloop regulates enzyme activity by interfering with substrate binding, sequences surrounding the cleavage site directly influence the cleavage efficiency, a minimum substrate length is required); substrate specificity, overview, RNA substrate with introduced sequences stabilizing the RNA helix enhances binding while the turnover rate is reduced, thus substrate binding becomes rate-limiting
Metals and ions: Mg2+
Inhibitors (-): substrate binding is inhibited by a specific sequence within the dsRNA stem, overview
KM: kinetics, substrate binding with diverse RNA substrates
pH optimum: 7.5 (assay at)
Temperature optimum: 30 °C (assay at)
Names used: the enzyme belongs to the double-stranded RNA specific RNase III family of endoribonucleases; RNase III; Rnt1p

Amarasinghe, A.K.; Calin-Jageman, I.; Harmouch, A.; Sun, W.; Nicholson, A.W. Escherichia coli ribonuclease III: affinity purification of hexahistidine-tagged enzyme and assays for substrate binding and cleavage (2001), Methods Enzymol., 342, 143-158.
Organisms: Escherichia coli
Reaction and mechanism: Endonucleolytic cleavage to a 5'-phosphomonoester (determination of specific cleavage site, Glu117 is important for phosphodiester hydrolysis)
Natural substrates and products: dsRNA + H2O -> processed RNA; involved in the maturation of the ribosomal RNA precursor, and bacteriophage T7 mRNA precursors, enzyme participates in the degradation as well as maturation of diverse cellular, phage, and plasmid RNAs; pre-16S rRNA + H2O -> mature 16S rRNA; pre-23S rRNA + H2O -> mature 23S rRNA; pre-5S rRNA + H2O -> mature 5S rRNA
Substrates and products: dsRNA + H2O -> processed RNA (specific for double-stranded RNA; product: enzyme produces 12-15 base pair duplex products with 5'-phosphate, 3'-hydroxyl termini); R1.1 RNA + H2O -> 2 fragment of R1.1 RNA (substrate is enzymatically synthesized based on the R1.1 processing signal, which is encoded in the phage T7 genetic early region between genes 1.0 and 1.1, 1 cleavage site); RNA + H2O -> ?
Metals and ions: Co2+ (can partially substitute for Mg2+); Mg2+ (dependent on); Mn2+ (can partially substitute for Mg2+); no activity with Ca2+ and Sr2+; Ni2+ (can partially substitute for Mg2+)
Inhibitors (-): Zn2+
KM: 0.26 mM for RNA (37°C); 0.34 mM for RNA (recombinant His-tagged enzyme, pH 8.0, 35°C)
kcat: 3.8 s-1 for RNA (recombinant His-tagged enzyme, pH 8.0, 35°C); 7.7 s-1 for RNA (37°C)
Specific activity: gel mobility shift assay for substrate bindng determination
Subunits: x * 25600, amino acid sequence calculation, x * 29000, recombinant His-tagged enzyme, SDS-PAGE; the enzyme contains a dsRNA binding and a catalytic subdomain
Molecular weight: 25600 Da (x * 25600, amino acid sequence calculation, x * 29000, recombinant His-tagged enzyme, SDS-PAGE); 29000 Da (x * 25600, amino acid sequence calculation, x * 29000, recombinant His-tagged enzyme, SDS-PAGE)
pH optimum: 8 (assay at)
Temperature optimum: 35 °C (assay at)
Cloning: gene rnc, mapping at 55 min on the bacterial chromosome, overexpression of His-tagged enzyme in Escherichia coli strain BL21(DE3)
Purification: recombinant His-tagged enzyme to over 90% purity
Names used: enzyme belongs to the ribonuclease III superfamily; RNase III

Zamore, P.D. Thirty-three years later, a glimpse at the ribonuclease III active site (2001), Mol. Cell, 8, 1158-1160.
Organisms: Aquifex aeolicus, Escherichia coli, Arabidopsis thaliana, Caenorhabditis elegans, Drosophila melanogaster, Homo sapiens
Protein: prokaryotic RNases III are class I enzymes containing a single endonuclease domain linked to a double-stranded RNA binding domain [Aquifex aeolicus, Escherichia coli]; Dicer, a class III RNase III containing an N-terminal ATP-dependent RNA helicase domain, a PAZ motif, and 2 C-terminal endonuclease domains followed by a single dsRNA binding domain [Arabidopsis thaliana, Caenorhabditis elegans, Drosophila melanogaster, Homo sapiens]
Reaction and mechanism: Endonucleolytic cleavage to a 5'-phosphomonoester (catalytic active site and substrate binding site structure and number determines the classification into classes I to III, overview) [Drosophila melanogaster, Escherichia coli, Homo sapiens, Arabidopsis thaliana, Caenorhabditis elegans]; Endonucleolytic cleavage to a 5'-phosphomonoester (catalytic active site and substrate binding site structure and number determines the classification into classes I to III, overview, mechanism) [Aquifex aeolicus]
Natural substrates and products: dsRNA + H2O -> mature RNA (reshaping of fully or partially double-stranded RNA precursors in to mature RNAs involved in pre-mRNA splicing, RNA modification, translation, gene silencing, and regulation of developmental timing) [Aquifex aeolicus]; dsRNA + H2O -> mature RNA (reshaping of fully or partially double-stranded RNA precursors into mature RNAs involved in pre-mRNA splicing, RNA modification, translation, gene silencing, and regulation of developmental timing) [Drosophila melanogaster, Escherichia coli, Homo sapiens]; dsRNA + H2O -> mature RNA (reshaping of fully or partially double-stranded RNA precursors into mature RNAs involved in pre-mRNA splicing, RNA modification, translation, gene silencing, and regulation of developmental timing, enzyme is required for the orderly progression of plant development and for the defense of eukaryotic parasitic DNA and viruses) [Arabidopsis thaliana, Caenorhabditis elegans]
Substrates and products: dsRNA + H2O -> mature RNA (cleavage of fully or partially double-stranded RNA precursors into mature structural and catalytic RNAs such as the snRNAs that splice pre-mRNA, rRNAs, and tRNAs that function in translation, swnoRNAs that guide modificatin of rRNAs, and individual mRNAs, whose expression they regulate; product: staggered breaks with 2 nt, 3'-overhanging ends and 5'-phosphate and 3'-hydroxy termini) [Escherichia coli, Homo sapiens]; dsRNA + H2O -> mature RNA (cleavage of fully or partially double-stranded RNA precursors into mature structural and catalytic RNAs such as the snRNAs that splice pre-mRNA, rRNAs, and tRNAs that function in translation, swnoRNAs that guide modification of rRNAs, and individual mRNAs, whose expression they regulate) [Arabidopsis thaliana]; dsRNA + H2O -> mature RNA (cleavage of fully or partially double-stranded RNA precursors into mature structural and catalytic RNAs such as the snRNAs that splice pre-mRNA, rRNAs, and tRNAs that function in translation, swnoRNAs that guide modification of rRNAs, and individual mRNAs, whose expression they regulate; product: staggered breaks with 2 nt, 3'-overhanging ends and 5'-phosphate and 3'-hydroxy termini) [Drosophila melanogaster, Caenorhabditis elegans, Aquifex aeolicus]; specificity for A-form dsRNA, enzyme is loosely associated with ribosomes [Escherichia coli]
Metals and ions: Mg2+ (divalent metal ion requirement for catalysis) [Drosophila melanogaster, Escherichia coli, Homo sapiens, Arabidopsis thaliana, Caenorhabditis elegans]
Subunits: model of class I endonuclease domain dimer [Escherichia coli, Aquifex aeolicus]; model of class III endonuclease domain dimer [Drosophila melanogaster, Homo sapiens, Arabidopsis thaliana, Caenorhabditis elegans]
Names used: Dicer [Drosophila melanogaster, Escherichia coli, Homo sapiens, Arabidopsis thaliana, Aquifex aeolicus]; ribonuclease D [Aquifex aeolicus]; RNase D [Aquifex aeolicus]; RNase III [Drosophila melanogaster, Escherichia coli, Homo sapiens, Arabidopsis thaliana, Aquifex aeolicus]; RNase O [Aquifex aeolicus]

Lamontagne, B.; Tremblay, A.; Elela, S.A. The N-terminal domain that distinguishes yeast from bacterial RNase III contains a dimerization signal required for efficient double-stranded RNA cleavage (2000), Mol. Cell. Biol., 20, 1104-1115.
Organisms: Saccharomyces cerevisiae
Natural substrates and products: 25S pre-rRNA + H2O -> 25S rRNA (processing)
Substrates and products: 25S pre-rRNA + H2O -> 25S rRNA; dsRNA + H2O -> mature RNA (specific for double-stranded RNA, a dimerization signal within the N-terminal domain is required for efficient cleavage)
Variants: construction of several deletion mutants, lacking parts or total of the C-terminus or N-terminus, deletion of the N-terminal domain leads to slight accumulation of unprocessed 25S pre-rRNA in vivo and reduced enzyme activity in vitro
Subunits: enzyme contains the conserved dsRNA binding and nuclease domains, the dsRBD self-interacts with the N-terminal domain to stabilize the enzyme homodimer
pH optimum: 7.5 (assay at)
Temperature optimum: 30 °C (assay at)
Cloning: expression of N-terminal and dsRNA binding domain in a two-hybrid system, expression of His-tagged wild-type enzyme and deletion mutants in Escherichia coli BL21(DE3)
Purification: recombinant His-tagged wild-type and mutant enzymes from Escherichia coli
Names used: RNase III

Calin-Jageman, I.; Amarasinghe, A.K.; Nicholson, A.W. Ethidium-dependent uncoupling of substrate binding and cleavage by Escherichia coli ribonuclease III (2001), Nucleic Acids Res., 29, 1915-1925.
Organisms: Escherichia coli
Substrates and products: ds-rRNA + H2O -> mature ds-rRNA (double-strand RNA specific endonuclease); R1.1 RNA + H2O -> fragments of R1.1 RNA (based on the R1.1 processing signal, which is encoded in the phage T7 genetic early region between genes 1.0 and 1.1, substrate possesses 2 ethidium bromide binding sites in the internal loop and the lower stem, respectively, both consisting of an A-A pair stacked on a CG pair, which is a motif that is a favourable environment for intercalation)
Metals and ions: Mg2+ (required)
Inhibitors (-): Ethidium bromide (reversible, competitive inhibition in vitro, uncouples small RNA substrate binding and cleavage, intercalation inhibition mechanism, perturbation of substrate recognition by the N-terminal catalytic domain, 81% inhibition at 0.02 mM, tRNA abolishes the inhibitory effect); tRNA (inhibits enzyme activity and inhibition by ethidium bromide)
Ki: 0.0017 mM for Ethidium bromide (pH 8.0, 37°C)
KM: substrate binding kinetics, wild-type and mutant enzyme, in presence or absence of ethidium bromide
Variants: E117Q (mutant enzyme can still bind to the substrate RNA in presence of Mg2+ but cannot cleave it)
pH optimum: 8 (assay at)
Temperature optimum: 37 °C (assay at)
Names used: RNase III

Calin-Jageman, I.; Nicholson, A.W. RNA structure-dependent uncoupling of substrate recognition and cleavage by Escherichia coli ribonuclease III (2003), Nucleic Acids Res., 31, 2381-2392.
Organisms: Escherichia coli
Natural substrates and products: pre-mRNA + H2O -> mature mRNA (enzyme regulates gene expression by controlling mRNA translation and stability); pre-rRNA + H2O -> mature rRNA
Substrates and products: RNA structure-dependent uncoupling of substrate recognition and cleavage, in vitro selection and structure determination of cleavage resistant variants of T7 R1.1 RNA classes I and II, due to altered conformation, overview; pre-mRNA + H2O -> mature mRNA; R1.1 RNA derivatives + H2O -> fragments of R1.1 RNA (based on the R1.1 processing signal, which is encoded in the phage T7 genetic early region between genes 1.0 and 1.1, derivative R1.1[CL3B] is not cleaved and its binding to the enzyme leads to uncoupling of substrate recognition and cleavage); RNA precursor + H2O -> mature RNA (phage lambda RNA, enzyme is involved in translation control)
Metals and ions: Mg2+
Inhibitors (-): the RNA substrate bulge-helix-bulge motif acts as a catalytic antideterminant, leading to uncoupling of substrate recognition and cleavage, not to inhibition of substrate binding
pH optimum: 8 (assay at)
Temperature optimum: 37 °C (assay at)
Names used: the enzyme belongs to the double-stranded RNA specific RNase III family of endoribonucleases; RNase III

Nagel, R.; Ares, M.Jr. Substrate recognition by a eukaryotic RNase III: the double-stranded RNA-binding domain of Rnt1p selectively binds RNA containing a 5'-AGNN-3' tetraloop (2000), RNA, 6, 1142-1156.
Organisms: Saccharomyces cerevisiae
Reaction and mechanism: Endonucleolytic cleavage to a 5'-phosphomonoester (RNA substrate forms a duplex structure with a terminal four-base loop with the sequence AGNN, being an important determinant of the substrate selectivity in the dsRNA binding domain dsRBD, the N-terminal region is not required for selective cleavage in vitro but required for full function and viability of yeast cells in vivo, substrate binding modeling)
Natural substrates and products: pre-rRNA + H2O -> mature rRNA (enzyme is required for processing); pre-snoRNA + H2O -> mature snoRNA (enzyme is required for processing); pre-snRNA + H2O -> mature snRNA (enzyme is required for processing)
Substrates and products: pre-rRNA + H2O -> mature rRNA; pre-snoRNA + H2O -> mature snoRNA; pre-snRNA + H2O -> mature snRNA; synthetic 25S rRNA 3' ETS cleavage site containing RNA + H2O -> ?
Metals and ions: Mg2+
Variants: construction of deletion mutants RNT1DELTA2-329 and RNT1DELTA2-198, which are both catalytically active in vitro but do not rescue a growth defective mutant and are not able to retain activity and viability in vivo, construction of a AGNN-loop exchange mutant GNRA-loop shows reduced activity and substrate selectivity
Subunits: dimer (2 * 55000, amino acid sequence calculation); deletion mutant RNT1DELTA2-198 also behaves as a dimer
Molecular weight: 55000 Da (2 * 55000, amino acid sequence calculation); 110000 Da (recombinant wild-type enzyme, gel filtration)
pH optimum: 8 (assay at)
Temperature optimum: 30 °C (assay at)
Cloning: expression of wild-type and mutant enzymes in Escherichia coli BL21(DE3) as C-terminally His-tagged proteins
Purification: recombinant His-tagged wild-type and mutant enzymes from Escherichia coli, expression of the mutant enzymes in a two-hybrid system in Saccharomyces strains
Names used: RNase III; RNT1; Rnt1p

Knight, S.W.; Bass, B.L. A role for the RNase III enzyme DCR-1 in RNA interference and germ line development in Caenorhabditis elegans (2001), Science, 293, 2269-2271.
Organisms: Caenorhabditis elegans
Protein: gene dcr-1
Natural substrates and products: dsRNA + H2O -> ? (cleavage to short RNA pieces); enzyme is essential, and is involved in RNA interference, i.e. RNAi, a post-transcriptional gene-silencing phenomenon, and germ line development
Variants: dcr-1 gene N-terminal deletion and null mutants show defective RNAi and are steril, overview
Cloning: construction of transgenic lines by microinjection of a DNA vector encoding the enzyme and the green fluorescent protein
Names used: DCR-1; Dicer-1; RNase III

Zhang, Y.; Calin-Jageman, I.; Gurnon, J.R.; Choi, T.J.; Adams, B.; Nicholson, A.W.; Van Etten, J.L. Characterization of a chlorella virus PBCV-1 encoded ribonuclease III (2003), Virology, 317, 73-83.
Organisms: Paramecium bursaria Chlorella virus-1
Protein: i.e. PBCV-1, gene a464r
Natural substrates and products: phylogenetic analysis, enzyme might be important for virus replication
Substrates and products: dsRNA + H2O -> mature RNA (model substrate; product: product determination); substrate cleavage specificity; R1.1 RNA + H2O -> fragments of R1.1 RNA (based on the R1.1 processing signal, which is encoded in the phage T7 genetic early region between genes 1.0 and 1.1, several cleavage sites; product: product determination)
Metals and ions: Mg2+ (dependent on, optimum concentration is about 5 mM); Mn2+ (can substitute for Mg2+, best at 1 mM, leads to production of additional cleavage products)
Inhibitors (-): EDTA
Source tissue: enzyme is expressed during the very early infection stage of the virus, 5 min p.i., and disappears 20 min p.i.
Subunits: dimer (2 * 31000, recombinant enzyme, intein tag is cleaved off)
Molecular weight: 31000 Da (2 * 31000, recombinant enzyme, intein tag is cleaved off); 64000 Da (recombinant, non-tagged enzyme, native PAGE)
Storage: -20°C, purified recombinant non-tagged enzyme, over one year without loss of activity
Cloning: orf A464R, expression in Escherichia coli ER2566 using the chitin-binding intein system
Purification: recombinant intein-tagged enzyme from Escherichia coli, to homogeneity, intein-tag is cleaved off
Names used: RNase III

Amblar, M.; Viegas, S.C.; Lopez, P.; Arraiano, C.M. Homologous and heterologous expression of RNase III from Lactococcus lactis (2004), Biochem. Biophys. Res. Commun., 323, 884-890.
Organisms: Lactococcus lactis
Natural substrates and products: double-stranded RNA + H2O -> 5'-phosphooligonucleotides (the enzyme is able to process rRNAs and to regulate the levels of polynucleotide phosphorylase)
Substrates and products: double-stranded RNA + H2O -> 5'-phosphooligonucleotides
Cloning: expression in Escherichia coli. The lactococcal enzyme is able to substitute for Escherichia coli RNase III not only in the rRNA processing, but also in the processing of mRNAs. The amount of lactococcal rnc transcript in an Escherichia coli D strain is 3.3fold higher than in the wild type strain, suggesting that the Escherichia coli RNase III triggers the degradation of the heterologous rnc mRNA
Names used: Lac-RNase III

Sun, W.; Li, G.; Nicholson, A.W. Mutational analysis of the nuclease domain of Escherichia coli ribonuclease III. Identification of conserved acidic residues that are important for catalytic function in vitro (2004), Biochemistry, 43, 13054-13062.
Organisms: Escherichia coli
Substrates and products: R1.1 RNA + H2O -> ?
Metals and ions: Mg2+ (required, K(Mg2+): 0.46 mM for wild-type enzyme, 1.58 mM for mutant enzyme E38A, 1.25 mM for mutant enzyme E41A, 1.27 mM for mutant enzyme E65A, 2.48 mM for mutant enzyme E100A, 1.35 mM for mutant enzyme D114A, 39 mM for mutant enzyme E41A/D114A)
KM: 0.000041 mM for R1.1 RNA (pH 7.5, 37°C, buffer containing 10 mM Mg2+, mutant enzyme E41A); 0.000054 mM for R1.1 RNA (pH 7.5, 37°C, buffer containing 10 mM Mg2+, mutant enzyme E38A); 0.000056 mM for R1.1 RNA (pH 7.5, 37°C, buffer containing 10 mM Mg2+, mutant enzyme E65A); 0.000066 mM for R1.1 RNA (pH 7.5, 37°C, buffer containing 10 mM Mg2+, wild-type enzyme); 0.000071 mM for R1.1 RNA (pH 7.5, 37°C, buffer containing 10 mM Mg2+, mutant enzyme D114A); 0.000544 mM for R1.1 RNA (pH 7.5, 37°C, buffer containing 10 mM Mg2+, mutant enzyme E100A)
kcat: 0.032 s-1 for R1.1 RNA (pH 7.5, 37°C, buffer containing 10 mM Mg2+, mutant enzyme E41A); 0.09 s-1 for R1.1 RNA (pH 7.5, 37°C, buffer containing 10 mM Mg2+, mutant enzyme E38A); 0.098 s-1 for R1.1 RNA (pH 7.5, 37°C, buffer containing 10 mM Mg2+, mutant enzyme E65A); 0.14 s-1 for R1.1 RNA (pH 7.5, 37°C, buffer containing 10 mM Mg2+, wild-type enzyme); 0.165 s-1 for R1.1 RNA (pH 7.5, 37°C, buffer containing 10 mM Mg2+, mutant enzyme D114A); 0.72 s-1 for R1.1 RNA (pH 7.5, 37°C, buffer containing 10 mM Mg2+, mutant enzyme E100A)
Variants: D114A (mutant exhibits catalytic activity in vitro in 10 mM Mg2+ buffer that is comparable to that of the wild-type enzyme. At 1 mM Mg2+, the activity is significantly lower, KM-value for Mg2+ is about 2.8fold larger than the wild-type value); D45A (mutant enzyme exhibits negligible activity, regardless of the Mg2+ concentration); D45E (activity is partially rescued by Mn2+); D45E (mutant enzyme exhibits negligible activity, regardless of the Mg2+ concentration); D45N (mutant enzyme exhibits negligible activity, regardless of the Mg2+ concentration); E100A (mutant enzyme requires higher Mg2+ concentrations for optimal activity than the wild-type enzyme); E38A (mutant enzyme requires higher Mg2+ concentrations for optimal activity than the wild-type enzyme); E41A (mutant exhibits catalytic activity in vitro in 10 mM Mg2+ buffer that is comparable to that of the wild-type enzyme. At 1 mM Mg2+, the activity is significantly lower, KM-value for Mg2+ is about 2.8fold larger than the wild-type value); E41A/D114A (KM-value for Mg2+ is about 85fold larger than the wild-type value); E65A (mutant enzyme requires higher Mg2+ concentrations for optimal activity than the wild-type enzyme)
Cloning: mutant proteins expressed in Escherichia coli
Purification: recombinant mutant enzymes